MNXR186457: reaction in the MetaNetX namespace

Reaction: CO2 + 2 Flavin + methanol + aflatoxin B2 + H2O = 2 Reduced flavin + 2 O2 + 8-O-methyldihydrosterigmatocystin
Not balanced or not checked.
Compounds:
- CO2 (MNXM13; chebi:16526), CO2, charge 0, SMILES O=C=O
- Flavin (MNXM729101; seedM:cpd11630), C12H9N4O2*, charge 0, SMILES [*]N1C2=CC(C)=C(C)C=C2N=C2C(=O)NC(=O)N=C21
- methanol (MNXM729799; chebi:17790), CH4O, charge 0, SMILES [H]OC([H])([H])[H]
- aflatoxin B2 (MNXM735522; chebi:48209), C17H14O6, charge 0, SMILES COC1=C2C3=C(C(=O)CC3)C(=O)OC2=C2C(=C1)O[C@H]1OCC[C@@H]21
- H2O (WATER; mnx:WATER), H2O, charge 0, SMILES [H]O[H]
- Reduced flavin (MNXM728242; seedM:cpd21035), C12H11N4O2*, charge 0, SMILES [*]N1C2=CC(C)=C(C)C=C2NC2C(=O)NC(=O)N=C21
- O2 (MNXM735438; chebi:15379), O2, charge 0, SMILES O=O
- 8-O-methyldihydrosterigmatocystin (MNXM740842; chebi:72678), C19H16O6, charge 0, SMILES COC1=C2C(=O)C3=C(OC)C=C4O[C@H]5OCC[C@H]5C4=C3OC2=CC=C1

The same reaction in each source database:
- ModelSEED rxn45711: 2 O2 + 2 Reduced flavin + dihydro-O-methylsterigmatocystin = H2O + CO2 + 2 H+ + Methanol + 2 Flavin + Aflatoxin B2
